Left side:
- a mannosylinositol-1-phospho-N-(2-hydroxyacyl)-4R-hydroxysphingoid base [Man-1-6-Ins-1-P-Cer C(1−)]: CHEBI:74994; formula C18H31NO18PR2, charge -1; SMILES *C(O)C(=O)N[C@@H](COP(=O)([O-])O[C@@H]1[C@H](O)[C@H](O)[C@@H](O)[C@H](O)[C@H]1OC1O[C@H](CO)[C@@H](O)[C@H](O)[C@@H]1O)[C@H](O)[C@@H](*)O
- a 1,2-diacyl-sn-glycero-3-phospho-(1D-myo-inositol) [1-phosphatidyl-1D-myo-inositol(1−)]: CHEBI:57880; formula C11H16O13PR2, charge -1; SMILES *C(=O)OC[C@H](COP(=O)([O-])O[C@@H]1[C@H](O)[C@H](O)[C@@H](O)[C@H](O)[C@H]1O)OC(*)=O
Right side:
- an inositol phosphomannosylnositol-1-phospho-N-(2-hydroxyacyl)-4R-hydroxysphingoid base [Ins-1-P-6-Man-1-6-Ins-1-P-Cer C(2−)]: CHEBI:75023; formula C24H41NO26P2R2, charge -2; SMILES *C(O)C(=O)N[C@@H](COP(=O)([O-])O[C@@H]1[C@H](O)[C@H](O)[C@@H](O)[C@H](O)[C@H]1OC1O[C@H](COP(=O)([O-])O[C@@H]2[C@H](O)[C@H](O)[C@@H](O)[C@H](O)[C@H]2O)[C@@H](O)[C@H](O)[C@@H]1O)[C@H](O)[C@@H](*)O
- a 1,2-diacyl-sn-glycerol [1,2-diacyl-sn-glycerol]: CHEBI:17815; formula C5H6O5R2, charge 0; SMILES [1*]C(=O)OC[C@H](CO)OC([2*])=O
Reaction SMILES (left to right): *C(O)C(=O)N[C@@H](COP(=O)([O-])O[C@@H]1[C@H](O)[C@H](O)[C@@H](O)[C@H](O)[C@H]1OC1O[C@H](CO)[C@@H](O)[C@H](O)[C@@H]1O)[C@H](O)[C@@H](*)O.*C(=O)OC[C@H](COP(=O)([O-])O[C@@H]1[C@H](O)[C@H](O)[C@@H](O)[C@H](O)[C@H]1O)OC(*)=O>>*C(O)C(=O)N[C@@H](COP(=O)([O-])O[C@@H]1[C@H](O)[C@H](O)[C@@H](O)[C@H](O)[C@H]1OC1O[C@H](COP(=O)([O-])O[C@@H]2[C@H](O)[C@H](O)[C@@H](O)[C@H](O)[C@H]2O)[C@@H](O)[C@H](O)[C@@H]1O)[C@H](O)[C@@H](*)O.[1*]C(=O)OC[C@H](CO)OC([2*])=O
Status: approved, chemically balanced.

Enzymes curated in Swiss-Prot (1 proteins, 1 organisms):
- Saccharomyces cerevisiae (strain ATCC 204508 / S288c) (Baker's yeast): IPT1, Inositolphosphotransferase 1 (P38954; physiological direction left-to-right; experimental; PMID:9368028)

Literature: PMID:9368028

These participants make up RHEA:55608: a mannosylinositol-1-phospho-N-(2-hydroxyacyl)-4R-hydroxysphingoid base + a 1,2-diacyl-sn-glycero-3-phospho-(1D-myo-inositol) = an inositol phosphomannosylnositol-1-phospho-N-(2-hydroxyacyl)-4R-hydroxysphingoid base + a 1,2-diacyl-sn-glycerol
General form of 1 reaction(s):
- an alpha-D-mannosylinositol-1-phospho-N-(2-hydroxyacyl)-4R-hydroxysphingoid base + a 1,2-diacyl-sn-glycero-3-phospho-(1D-myo-inositol) = an inositol-1-phospho-D-mannosyl-alpha-1->6-inositol-1-phospho-N-(2-hydroxyacyl)-4R-hydroxysphingoid base + a 1,2-diacyl-sn-glycerol (RHEA:66288)
